# uncharacterized protein
KEGG ortholog K09944

## Functional classification
* KEGG Orthology (KO) > Not Included in Pathway or Brite > Poorly characterized > Function unknown

## Cross-references
* COG: COG3400
